Scheme of phytosterol biosynthetic pathway in plants (adapted from Holmberg et al
QTL for phytosterol and sinapate ester content in Brassica napus L. collocate with the two erucic acid genes. Samija Amar, et al. Theor Appl Genet. 2008 May;116(8):1051-1061. PMC2358933, F3

Scheme of phytosterol biosynthetic pathway in plants (adapted from Holmberg et al. ; Benveniste ). Solid and dashed arrows represent single and multiple enzymatic reactions, respectively. HMG-CoA 3-hydroxy-3-methylglutaryl-CoA, HMGR HMG-CoA reductase, SMT1 cycloartenol C-24-methyltransferase, SMT2 SAM-24-methylene lophenol C-24-methyltransferase
